superpathway of fatty acid biosynthesis, saturated and unsaturated
Organism: Saccharomyces cerevisiae S288C
Type: Gene Ontology causal activity model

Activities in causal order:
1. acetyl-CoA carboxylase activity, enabled by ACC1 [automatically integrated combinatorial: GO_REF:0000123]
   hydrogencarbonate + ATP(4-) + acetyl-CoA(4-) => hydron + hydrogenphosphate + ADP(3-) + malonyl-CoA(5-) [GO_REF:0000123]
   occurs in: cytosol [GO_REF:0000123]
   part of: fatty acid biosynthetic process [GO_REF:0000123]
2. acetyl-CoA carboxylase activity, enabled by HFA1 [automatically integrated combinatorial: GO_REF:0000123]
   hydrogencarbonate + acetyl-CoA(4-) + ATP(4-) => malonyl-CoA(5-) + hydron + ADP(3-) + hydrogenphosphate [GO_REF:0000123]
   occurs in: cytosol [GO_REF:0000123]
   part of: fatty acid biosynthetic process [GO_REF:0000123]
3. [acyl-carrier-protein] S-malonyltransferase activity, enabled by MCT1 [automatically integrated combinatorial: GO_REF:0000123]
   malonyl-CoA(5-) => O-(S-malonylpantetheine-4'-phosphoryl)serine(2-) residue + coenzyme A(4-) [GO_REF:0000123]
   occurs in: cytosol [GO_REF:0000123]
   part of: fatty acid biosynthetic process [GO_REF:0000123]
4. [acyl-carrier-protein] S-malonyltransferase activity, enabled by FAS1 [automatically integrated combinatorial: GO_REF:0000123]
   malonyl-CoA(5-) => O-(S-malonylpantetheine-4'-phosphoryl)serine(2-) residue + coenzyme A(4-) [GO_REF:0000123]
   occurs in: cytosol [GO_REF:0000123]
   part of: fatty acid biosynthetic process [GO_REF:0000123]
5. 3-oxoacyl-[acyl-carrier-protein] synthase activity, enabled by FAS2 [automatically integrated combinatorial: GO_REF:0000123]
   palmitoyl-[acyl-carrier protein] + hydron + O-(S-malonylpantetheine-4'-phosphoryl)serine(2-) residue => 3-Oxostearoyl-[acp] + carbon dioxide [GO_REF:0000123]
   occurs in: cytosol [GO_REF:0000123]
   part of: fatty acid biosynthetic process [GO_REF:0000123]
6. 3-oxoacyl-[acyl-carrier-protein] synthase activity, enabled by CEM1 [automatically integrated combinatorial: GO_REF:0000123]
   palmitoyl-[acyl-carrier protein] + hydron + palmitoyl-[acyl-carrier protein] => 3-Oxostearoyl-[acp] + carbon dioxide [GO_REF:0000123]
   occurs in: cytosol [GO_REF:0000123]
   part of: fatty acid biosynthetic process [GO_REF:0000123]
7. [acyl-carrier-protein] S-acetyltransferase activity, enabled by FAS1 [automatically integrated combinatorial: GO_REF:0000123]
   acetyl-CoA(4-) => acetyl-[acyl-carrier protein] + coenzyme A(4-) [GO_REF:0000123]
   occurs in: cytosol [GO_REF:0000123]
   part of: fatty acid biosynthetic process [GO_REF:0000123]
8. 3-oxoacyl-[acyl-carrier-protein] synthase activity, enabled by FAS2 [automatically integrated combinatorial: GO_REF:0000123]
   acetyl-[acyl-carrier protein] + O-(S-malonylpantetheine-4'-phosphoryl)serine(2-) residue + hydron => acetoacetyl-[acp] + acyl-carrier protein + carbon dioxide [GO_REF:0000123]
   occurs in: cytosol [GO_REF:0000123]
   part of: fatty acid biosynthetic process [GO_REF:0000123]
9. 3-oxoacyl-[acyl-carrier-protein] synthase activity, enabled by CEM1 [automatically integrated combinatorial: GO_REF:0000123]
   acetyl-[acyl-carrier protein] + O-(S-malonylpantetheine-4'-phosphoryl)serine(2-) residue + hydron => acetoacetyl-[acp] + carbon dioxide + acyl-carrier protein [GO_REF:0000123]
   occurs in: cytosol [GO_REF:0000123]
   part of: fatty acid biosynthetic process [GO_REF:0000123]
10. 3-oxoacyl-[acyl-carrier-protein] reductase (NADPH) activity, enabled by OAR1 [automatically integrated combinatorial: GO_REF:0000123]
   acetoacetyl-[acp] + hydron + NADPH(4-) => O-[S-(3R)-hydroxybutanoylpantetheine-4'-phosphoryl]serine(1-) residue + NADP(3-) [GO_REF:0000123]
   occurs in: cytosol [GO_REF:0000123]
   part of: fatty acid biosynthetic process [GO_REF:0000123]
11. 3-oxoacyl-[acyl-carrier-protein] reductase (NADPH) activity, enabled by FAS2 [automatically integrated combinatorial: GO_REF:0000123]
   acetoacetyl-[acp] + hydron + NADPH(4-) => O-[S-(3R)-hydroxybutanoylpantetheine-4'-phosphoryl]serine(1-) residue + NADP(3-) [GO_REF:0000123]
   occurs in: cytosol [GO_REF:0000123]
   part of: fatty acid biosynthetic process [GO_REF:0000123]
12. activity of FAS1 [automatically integrated combinatorial: GO_REF:0000123]
   O-[S-(3R)-hydroxybutanoylpantetheine-4'-phosphoryl]serine(1-) residue => water + trans-but-2-enoyl-[acp] [GO_REF:0000123]
   occurs in: cytosol [GO_REF:0000123]
   part of: fatty acid biosynthetic process [GO_REF:0000123]
13. activity of FAS1 [automatically integrated combinatorial: GO_REF:0000123]
   hydron + NADPH(4-) + trans-but-2-enoyl-[acp] => Butyryl-[acp] + NADP(3-) + acyl-[acyl-carrier protein] [GO_REF:0000123]
   occurs in: cytosol [GO_REF:0000123]
   part of: fatty acid biosynthetic process [GO_REF:0000123]
   is causally upstream of step 22 (CEM1 3-oxoacyl-[acyl-carrier-protein] synthase activity) [automatically integrated combinatorial: GO_REF:0000123]; step 19 (FAS2 3-oxoacyl-[acyl-carrier-protein] synthase activity) [automatically integrated combinatorial: GO_REF:0000123]
14. stearoyl-CoA 9-desaturase activity, enabled by OLE1 [automatically integrated combinatorial: GO_REF:0000123]
   hydron + dioxygen + stearoyl-CoA(4-) + ferrocytochrome b5 => water + oleoyl-CoA(4-) + ferricytochrome b5 [GO_REF:0000123]
   occurs in: cytosol [GO_REF:0000123]
   part of: fatty acid biosynthetic process [GO_REF:0000123]
15. 
   water + oleoyl-CoA(4-) => hydron + oleate + coenzyme A(4-) [GO_REF:0000123]
   occurs in: cytosol [GO_REF:0000123]
   part of: fatty acid biosynthetic process [GO_REF:0000123]
16. stearoyl-CoA 9-desaturase activity, enabled by OLE1 [automatically integrated combinatorial: GO_REF:0000123]
   hydron + dioxygen + palmitoyl-CoA(4-) + ferrocytochrome b5 => water + palmitoleoyl-CoA(4-) + ferricytochrome b5 [GO_REF:0000123]
   occurs in: cytosol [GO_REF:0000123]
   part of: fatty acid biosynthetic process [GO_REF:0000123]
17. fatty acyl-CoA hydrolase activity, enabled by TES1 [automatically integrated combinatorial: GO_REF:0000123]
   water + palmitoleoyl-CoA(4-) => hydron + palmitoleate + coenzyme A(4-) [GO_REF:0000123]
   occurs in: cytosol [GO_REF:0000123]
   part of: fatty acid biosynthetic process [GO_REF:0000123]
18. enoyl-[acyl-carrier-protein] reductase (NADH) activity, enabled by FAS1 [automatically integrated combinatorial: GO_REF:0000123]
   hydron + NADPH(4-) + O-[S-(2E)-2-enoylpantetheine-4'-phosphoryl]-L-serine(1-) residue => 2,3,4-saturated fatty acyl CoA + NADP(3-) [GO_REF:0000123]
   occurs in: cytosol [GO_REF:0000123]
   part of: fatty acid biosynthetic process [GO_REF:0000123]
   is causally upstream of step 20 (FAS1 palmitoyltransferase activity) [automatically integrated combinatorial: GO_REF:0000123]
19. 3-oxoacyl-[acyl-carrier-protein] synthase activity, enabled by FAS2 [automatically integrated combinatorial: GO_REF:0000123]
   2,3,4-saturated fatty acyl CoA + hydron => 3-oxoacyl-[acyl-carrier-protein] + carbon dioxide [GO_REF:0000123]
   occurs in: cytosol [GO_REF:0000123]
   part of: fatty acid biosynthetic process [GO_REF:0000123]
20. palmitoyltransferase activity, enabled by FAS1 [automatically integrated combinatorial: GO_REF:0000123]
   palmitoyl-[acyl-carrier protein] + coenzyme A(4-) => palmitoyl-CoA(4-) [GO_REF:0000123]
   occurs in: cytosol [GO_REF:0000123]
   part of: fatty acid biosynthetic process [GO_REF:0000123]
21. palmitoyl hydrolase activity
   water + palmitoyl-CoA(4-) => hydron + coenzyme A(4-) + hexadecanoate [GO_REF:0000123]
   occurs in: cytosol [GO_REF:0000123]
   part of: fatty acid biosynthetic process [GO_REF:0000123]
22. 3-oxoacyl-[acyl-carrier-protein] synthase activity, enabled by CEM1 [automatically integrated combinatorial: GO_REF:0000123]
   2,3,4-saturated fatty acyl CoA + hydron => 3-oxoacyl-[acyl-carrier-protein] + carbon dioxide [GO_REF:0000123]
   occurs in: cytosol [GO_REF:0000123]
   part of: fatty acid biosynthetic process [GO_REF:0000123]
23. 3-oxoacyl-[acyl-carrier-protein] reductase (NADPH) activity, enabled by OAR1 [automatically integrated combinatorial: GO_REF:0000123]
   3-oxoacyl-[acyl-carrier-protein] + hydron + NADPH(4-) => (3R)-3-hydroxyacyl-[acyl-carrier-protein] + NADP(3-) [GO_REF:0000123]
   occurs in: cytosol [GO_REF:0000123]
   part of: fatty acid biosynthetic process [GO_REF:0000123]
24. 3-oxoacyl-[acyl-carrier-protein] reductase (NADPH) activity, enabled by FAS2 [automatically integrated combinatorial: GO_REF:0000123]
   3-oxoacyl-[acyl-carrier-protein] + hydron + NADPH(4-) => NADP(3-) + (3R)-3-hydroxyacyl-[acyl-carrier-protein] [GO_REF:0000123]
   occurs in: cytosol [GO_REF:0000123]
   part of: fatty acid biosynthetic process [GO_REF:0000123]
25. (3R)-hydroxyacyl-[acyl-carrier-protein] dehydratase activity, enabled by FAS1 [automatically integrated combinatorial: GO_REF:0000123]
   (3R)-3-hydroxyacyl-[acyl-carrier-protein] => water + O-[S-(2E)-2-enoylpantetheine-4'-phosphoryl]-L-serine(1-) residue [GO_REF:0000123]
   occurs in: cytosol [GO_REF:0000123]
   part of: fatty acid biosynthetic process [GO_REF:0000123]
26. fatty acyl-CoA hydrolase activity, enabled by TES1 [automatically integrated combinatorial: GO_REF:0000123]
   water + stearoyl-CoA(4-) => hydron + octadecanoate + coenzyme A(4-) [GO_REF:0000123]
   occurs in: cytosol [GO_REF:0000123]
   part of: fatty acid biosynthetic process [GO_REF:0000123]
27. 3-oxoacyl-[acyl-carrier-protein] reductase (NADPH) activity, enabled by FAS2 [automatically integrated combinatorial: GO_REF:0000123]
   3-Oxostearoyl-[acp] + hydron + NADPH(4-) => NADP(3-) + 3-Hydroxyoctadecanoyl-[acp] [GO_REF:0000123]
   occurs in: cytosol [GO_REF:0000123]
   part of: fatty acid biosynthetic process [GO_REF:0000123]
28. enoyl-[acyl-carrier-protein] reductase [NAD(P)H] activity, enabled by FAS1 [automatically integrated combinatorial: GO_REF:0000123]
   hydron + NADPH(4-) + (2E)-Octadecenoyl-[acp] => NADP(3-) + 3-Oxostearoyl-[acp] [GO_REF:0000123]
   occurs in: cytosol [GO_REF:0000123]
   part of: fatty acid biosynthetic process [GO_REF:0000123]
29. 3-oxoacyl-[acyl-carrier-protein] reductase (NADPH) activity, enabled by OAR1 [automatically integrated combinatorial: GO_REF:0000123]
   3-Oxostearoyl-[acp] + NADPH(4-) + hydron => 3-Hydroxyoctadecanoyl-[acp] + NADP(3-) [GO_REF:0000123]
   occurs in: cytosol [GO_REF:0000123]
   part of: fatty acid biosynthetic process [GO_REF:0000123]
30. (3R)-hydroxyacyl-[acyl-carrier-protein] dehydratase activity, enabled by FAS1 [automatically integrated combinatorial: GO_REF:0000123]
   3-Hydroxyoctadecanoyl-[acp] => water + (2E)-Octadecenoyl-[acp] [GO_REF:0000123]
   occurs in: cytosol [GO_REF:0000123]
   part of: fatty acid biosynthetic process [GO_REF:0000123]
31. fatty-acyl-CoA synthase activity, enabled by FAS1 [automatically integrated combinatorial: GO_REF:0000123]
   coenzyme A(4-) + 3-Oxostearoyl-[acp] => holo-[acyl-carrier protein] + stearoyl-CoA(4-) [GO_REF:0000123]
   occurs in: cytosol [GO_REF:0000123]
   part of: fatty acid biosynthetic process [GO_REF:0000123]

Gene products: ACC1, CEM1, FAS1, FAS2, HFA1, MCT1, OAR1, OLE1, TES1